Cyanidin 3,7-di-O-beta-D-glucoside (cpd31119) in ModelSEED biochemistry

formula C27H30O16, charge 0, mass 611.1612; SMILES O=c1[cH-]c(=[O+][C@@H]2O[C@H](CO)[C@@H](O)[C@H](O)[C@H]2O)cc2oc(-c3ccc(O)c(O)c3)c(O[C@@H]3O[C@H](CO)[C@@H](O)[C@H](O)[C@H]3O)cc1-2; InChIKey VMQTXGMFZBVVQQ-ZOTFFYTFSA-N

Synonyms: 2-(3,4-dihydroxyphenyl)-3,7-bis(beta-D-glucopyranosyloxy)chromenium-5-olate

KEGG C20469; MetaCyc CPD-15005; ChEBI 71513

Formed in:
- Cyanidin 3-O-glucoside + 1-O-Vanilloyl-beta-D-glucose <=> H+ + Vanillate + Cyanidin 3,7-di-O-beta-D-glucoside (rxn40108, EC 2.4.1.300)
- Cyanidin 3-O-glucoside + 1-O-4-hydroxybenzoyl-beta-D-glucose <=> H+ + 4-Hydroxybenzoate + Cyanidin 3,7-di-O-beta-D-glucoside (rxn41110, EC 2.4.1.300)
- Cyanidin 3-O-glucoside + 1-Feruloyl-D-glucose <=> H+ + Ferulate + Cyanidin 3,7-di-O-beta-D-glucoside (rxn45062)
Consumed in:
- Cyanidin 3,7-di-O-beta-D-glucoside + 1-O-4-hydroxybenzoyl-beta-D-glucose <=> D-Glucose + H+ + cyanidin 3-O-glucoside-7-O-(6-O-(p-hydroxybenzoyl)-glucoside) (rxn46317)
- H2O + Cyanidin 3,7-di-O-beta-D-glucoside <=> D-Glucose + Cyanidin 3-O-glucoside (rxn47574)